Pathway figure: Schematic overview illustrating DAXX as an integrative regulator linking metabolic control, aging-associated stress responses, and immune homeostasis
Paper: DAXX in Metabolic, Aging, and Immune Regulation: Recent Insights. Jie Zhou, et al. Cells. 2026 Mar;15(5). PMC12984578, F6
Automatic matches of the figure's words to Homo sapiens gene names (unchecked): PRKAA1, PRKAA2, PRKAB1, PRKAB2, PRKAG1, PRKAG2, PRKAG3, G6PC1, G6PC2, G6PC3, PCK2, DAXX

Caption: Schematic overview illustrating DAXX as an integrative regulator linking metabolic control, aging-associated stress responses, and immune homeostasis. Through context-dependent nuclear localization and protein interactions, DAXX coordinates transcriptional and signaling pathways involved in energy metabolism, genome stability, oxidative stress regulation, and immune signaling. ↑ and ↓ indicate increased and decreased activity/levels, respectively. Colors are used to group related functional modules in the schematic and have no quantitative meaning
